Chenodeoxycholic Acid (part 8 of 11)
Homo sapiens, Comparative Toxicogenomics Database, MeSH D002635

- [Triclosan co-treated with Glycochenodeoxycholic Acid co-treated with Deoxycholic Acid co-treated with Chenodeoxycholic Acid co-treated with Glycodeoxycholic Acid co-treated with Glycocholic Acid] results in increased expression of MX1 mRNA (PMID 34589561)
- [Triclosan co-treated with Glycochenodeoxycholic Acid co-treated with Deoxycholic Acid co-treated with Chenodeoxycholic Acid co-treated with Glycodeoxycholic Acid co-treated with Glycocholic Acid] results in increased expression of MX2 mRNA (PMID 34589561)
- [6-hydroxy-5-((p- sulfophenyl)azo)-2-naphthalenesulfonic acid disodium salt co-treated with Glycochenodeoxycholic Acid co-treated with Deoxycholic Acid co-treated with Chenodeoxycholic Acid co-treated with Glycodeoxycholic Acid co-treated with Glycocholic Acid] results in increased expression of MYOT mRNA (PMID 34589561)
- [Glycochenodeoxycholic Acid co-treated with Deoxycholic Acid co-treated with Chenodeoxycholic Acid co-treated with Glycodeoxycholic Acid co-treated with Glycocholic Acid] results in increased expression of NCF2 mRNA (PMID 34589561)
- Chenodeoxycholic Acid analog promotes the reaction [NR1H4 protein binds to NCOA1 protein] (PMID 13130122)
- Chenodeoxycholic Acid promotes the reaction [NR1H4 protein binds to NCOA1 protein] (PMID 13130122, 14684751, 16819505)
- Ketoconazole inhibits the reaction [Chenodeoxycholic Acid promotes the reaction [NR1H4 protein binds to NCOA1 protein]] (PMID 16819505)
- 22,23-dihydroavermectin B(1)a inhibits the reaction [Chenodeoxycholic Acid promotes the reaction [NR1H4 protein affects the localization of NCOA2 protein]] (PMID 25257666)
- benidipine inhibits the reaction [Chenodeoxycholic Acid promotes the reaction [NCOA2 protein modified form binds to NR1H4 protein]] (PMID 27773686)
- Chenodeoxycholic Acid promotes the reaction [NCOA2 protein modified form binds to NR1H4 protein] (PMID 27773686)
- Chenodeoxycholic Acid promotes the reaction [NR1H4 protein affects the localization of NCOA2 protein] (PMID 25257666)
- cilnidipine inhibits the reaction [Chenodeoxycholic Acid promotes the reaction [NCOA2 protein modified form binds to NR1H4 protein]] (PMID 27773686)
- clevidipine inhibits the reaction [Chenodeoxycholic Acid promotes the reaction [NCOA2 protein modified form binds to NR1H4 protein]] (PMID 27773686)
- Colchicine inhibits the reaction [Chenodeoxycholic Acid promotes the reaction [NR1H4 protein affects the localization of NCOA2 protein]] (PMID 25257666)
- Daunorubicin inhibits the reaction [Chenodeoxycholic Acid promotes the reaction [NR1H4 protein affects the localization of NCOA2 protein]] (PMID 25257666)
- doramectin inhibits the reaction [Chenodeoxycholic Acid promotes the reaction [NCOA2 protein modified form binds to NR1H4 protein]] (PMID 27773686)
- Doxorubicin inhibits the reaction [Chenodeoxycholic Acid promotes the reaction [NCOA2 protein modified form binds to NR1H4 protein]] (PMID 27773686)
- Doxorubicin inhibits the reaction [Chenodeoxycholic Acid promotes the reaction [NR1H4 protein affects the localization of NCOA2 protein]] (PMID 25257666)
- emamectin inhibits the reaction [Chenodeoxycholic Acid promotes the reaction [NCOA2 protein modified form binds to NR1H4 protein]] (PMID 27773686)
- Epirubicin inhibits the reaction [Chenodeoxycholic Acid promotes the reaction [NR1H4 protein affects the localization of NCOA2 protein]] (PMID 25257666)
- eprinomectin inhibits the reaction [Chenodeoxycholic Acid promotes the reaction [NCOA2 protein modified form binds to NR1H4 protein]] (PMID 27773686)
- Felodipine inhibits the reaction [Chenodeoxycholic Acid promotes the reaction [NCOA2 protein modified form binds to NR1H4 protein]] (PMID 27773686)
- Isradipine inhibits the reaction [Chenodeoxycholic Acid promotes the reaction [NCOA2 protein modified form binds to NR1H4 protein]] (PMID 27773686)
- Ivermectin inhibits the reaction [Chenodeoxycholic Acid promotes the reaction [NCOA2 protein modified form binds to NR1H4 protein]] (PMID 27773686)
- lacidipine inhibits the reaction [Chenodeoxycholic Acid promotes the reaction [NCOA2 protein modified form binds to NR1H4 protein]] (PMID 27773686)
- moxidectin inhibits the reaction [Chenodeoxycholic Acid promotes the reaction [NCOA2 protein modified form binds to NR1H4 protein]] (PMID 27773686)
- Nicardipine inhibits the reaction [Chenodeoxycholic Acid promotes the reaction [NCOA2 protein modified form binds to NR1H4 protein]] (PMID 27773686)
- Nimodipine inhibits the reaction [Chenodeoxycholic Acid promotes the reaction [NCOA2 protein modified form binds to NR1H4 protein]] (PMID 27773686)
- pregna-4,17-diene-3,16-dione inhibits the reaction [Chenodeoxycholic Acid promotes the reaction [NCOA2 protein modified form binds to NR1H4 protein]] (PMID 27773686)
- selamectin inhibits the reaction [Chenodeoxycholic Acid promotes the reaction [NCOA2 protein modified form binds to NR1H4 protein]] (PMID 27773686)
- 7-hydroxytheonellasterol inhibits the reaction [Chenodeoxycholic Acid inhibits the reaction [NCOR1 protein binds to SLC51A promoter]] (PMID 22291955)
- Chenodeoxycholic Acid inhibits the reaction [NCOR1 protein binds to SLC51A promoter] (PMID 22291955)
- [Acetaminophen co-treated with Glycochenodeoxycholic Acid co-treated with Deoxycholic Acid co-treated with Chenodeoxycholic Acid co-treated with Glycodeoxycholic Acid co-treated with Glycocholic Acid] results in increased expression of NEBL mRNA (PMID 34589561)
- [6-hydroxy-5-((p- sulfophenyl)azo)-2-naphthalenesulfonic acid disodium salt co-treated with Glycochenodeoxycholic Acid co-treated with Deoxycholic Acid co-treated with Chenodeoxycholic Acid co-treated with Glycodeoxycholic Acid co-treated with Glycocholic Acid] results in increased expression of NEFL mRNA (PMID 34589561)
- [Glycochenodeoxycholic Acid co-treated with Deoxycholic Acid co-treated with Chenodeoxycholic Acid co-treated with Glycodeoxycholic Acid co-treated with Glycocholic Acid] results in increased expression of NEFL mRNA (PMID 34589561)
- [Chenodeoxycholic Acid results in increased activity of NFE2L2 protein] which results in increased expression of NQO1 mRNA (PMID 17724089)
- [Chenodeoxycholic Acid results in increased activity of NFE2L2 protein] which results in increased expression of TXN mRNA (PMID 17724089)
- Chenodeoxycholic Acid results in increased expression of and results in increased localization of and results in increased activity of NFE2L2 protein (PMID 17724089)
- NFE2L2 protein results in decreased susceptibility to Chenodeoxycholic Acid (PMID 17724089)
- [Glycochenodeoxycholic Acid co-treated with Deoxycholic Acid co-treated with Chenodeoxycholic Acid co-treated with Glycodeoxycholic Acid co-treated with Glycocholic Acid co-treated with Atazanavir Sulfate] results in increased expression of NFXL1 mRNA (PMID 33819548)
- [Glycochenodeoxycholic Acid co-treated with Deoxycholic Acid co-treated with Chenodeoxycholic Acid co-treated with Glycodeoxycholic Acid co-treated with Glycocholic Acid co-treated with Cyclosporine] results in increased expression of NFXL1 mRNA (PMID 33819548)
- [Glycochenodeoxycholic Acid co-treated with Deoxycholic Acid co-treated with Chenodeoxycholic Acid co-treated with Glycodeoxycholic Acid co-treated with Glycocholic Acid co-treated with nefazodone] results in increased expression of NFXL1 mRNA (PMID 33819548)
- [Cyclosporine co-treated with Glycochenodeoxycholic Acid co-treated with Deoxycholic Acid co-treated with Chenodeoxycholic Acid co-treated with Glycodeoxycholic Acid co-treated with Glycocholic Acid] results in decreased expression of NQO1 mRNA (PMID 32152650)
- [Cyclosporine co-treated with Glycochenodeoxycholic Acid co-treated with Deoxycholic Acid co-treated with Chenodeoxycholic Acid co-treated with Glycodeoxycholic Acid co-treated with Glycocholic Acid] results in increased expression of NQO2 mRNA (PMID 32152650)
- 7-hydroxytheonellasterol inhibits the reaction [Chenodeoxycholic Acid results in increased expression of NR0B2 mRNA] (PMID 22291955)
- [Chenodeoxycholic Acid binds to and results in increased activity of NR1H4 protein] which results in increased expression of NR0B2 mRNA (PMID 17963371)
- epigallocatechin gallate inhibits the reaction [Chenodeoxycholic Acid results in increased expression of NR0B2 mRNA] (PMID 22178739)
- [Glycochenodeoxycholic Acid co-treated with Deoxycholic Acid co-treated with Chenodeoxycholic Acid co-treated with Glycodeoxycholic Acid co-treated with Glycocholic Acid co-treated with Acetaminophen] results in decreased expression of NR0B2 mRNA (PMID 33819548)
- [Glycochenodeoxycholic Acid co-treated with Deoxycholic Acid co-treated with Chenodeoxycholic Acid co-treated with Glycodeoxycholic Acid co-treated with Glycocholic Acid co-treated with Tartrazine] results in decreased expression of NR0B2 mRNA (PMID 33819548)
- [Glycochenodeoxycholic Acid co-treated with Deoxycholic Acid co-treated with Chenodeoxycholic Acid co-treated with Glycodeoxycholic Acid co-treated with Glycocholic Acid co-treated with Triclosan] results in increased expression of NR0B2 mRNA (PMID 33819548)
- [Glycochenodeoxycholic Acid co-treated with Deoxycholic Acid co-treated with Chenodeoxycholic Acid co-treated with Glycodeoxycholic Acid co-treated with Glycocholic Acid] results in increased expression of NR0B2 mRNA (PMID 33819548)
- NR1H4 affects the reaction [Chenodeoxycholic Acid results in increased expression of NR0B2 mRNA] (PMID 19072826)
- [Glycochenodeoxycholic Acid co-treated with Deoxycholic Acid co-treated with Chenodeoxycholic Acid co-treated with Glycodeoxycholic Acid co-treated with Glycocholic Acid co-treated with Cyclosporine] results in increased expression of NR1H2 mRNA (PMID 33819548)
- [Glycochenodeoxycholic Acid co-treated with Deoxycholic Acid co-treated with Chenodeoxycholic Acid co-treated with Glycodeoxycholic Acid co-treated with Glycocholic Acid co-treated with nefazodone] results in increased expression of NR1H2 mRNA (PMID 33819548)
- [Glycochenodeoxycholic Acid co-treated with Deoxycholic Acid co-treated with Chenodeoxycholic Acid co-treated with Glycodeoxycholic Acid co-treated with Glycocholic Acid co-treated with Acetaminophen] results in decreased expression of NR1H3 mRNA (PMID 33819548)
- [Glycochenodeoxycholic Acid co-treated with Deoxycholic Acid co-treated with Chenodeoxycholic Acid co-treated with Glycodeoxycholic Acid co-treated with Glycocholic Acid co-treated with Atazanavir Sulfate] results in decreased expression of NR1H3 mRNA (PMID 33819548)
- [Glycochenodeoxycholic Acid co-treated with Deoxycholic Acid co-treated with Chenodeoxycholic Acid co-treated with Glycodeoxycholic Acid co-treated with Glycocholic Acid co-treated with Cyclosporine] results in decreased expression of NR1H3 mRNA (PMID 33819548)
- [Glycochenodeoxycholic Acid co-treated with Deoxycholic Acid co-treated with Chenodeoxycholic Acid co-treated with Glycodeoxycholic Acid co-treated with Glycocholic Acid co-treated with nefazodone] results in decreased expression of NR1H3 mRNA (PMID 33819548)
- 1,4-dihydropyridine inhibits the reaction [Chenodeoxycholic Acid results in increased activity of NR1H4 protein] (PMID 25257666)
- 22,23-dihydroavermectin B(1)a inhibits the reaction [Chenodeoxycholic Acid results in increased activity of NR1H4 protein] (PMID 25257666)
- 7-hydroxytheonellasterol inhibits the reaction [Chenodeoxycholic Acid results in increased expression of NR1H4 mRNA] (PMID 22291955)
- abamectin inhibits the reaction [Chenodeoxycholic Acid results in increased activity of NR1H4 protein] (PMID 25257666)
- alpha-Linolenic Acid inhibits the reaction [Chenodeoxycholic Acid results in increased activity of NR1H4 protein] (PMID 15307955)
- Am 580 inhibits the reaction [Chenodeoxycholic Acid results in increased activity of NR1H4 protein] (PMID 25257666)
- Aminacrine inhibits the reaction [Chenodeoxycholic Acid results in increased activity of NR1H4 protein] (PMID 25257666)
- Arachidonic Acid inhibits the reaction [Chenodeoxycholic Acid results in increased activity of NR1H4 protein] (PMID 15307955)
- [Atazanavir Sulfate co-treated with Glycochenodeoxycholic Acid co-treated with Deoxycholic Acid co-treated with Chenodeoxycholic Acid co-treated with Glycodeoxycholic Acid co-treated with Glycocholic Acid] results in decreased expression of NR1H4 mRNA (PMID 32152650)
- benazepril inhibits the reaction [Chenodeoxycholic Acid results in increased activity of NR1H4 protein] (PMID 25257666)
- bisphenol AF inhibits the reaction [Chenodeoxycholic Acid results in increased activity of NR1H4 protein] (PMID 30408883)
- Chenodeoxycholic Acid analog binds to and results in increased activity of NR1H4 protein (PMID 13130122)
- Chenodeoxycholic Acid binds to and results in increased activity of NR1H4 protein (PMID 12525500, 13130122, 14527955)
- Chenodeoxycholic Acid inhibits the reaction [cholyl-lysylfluorescein binds to NR1H4 protein modified form] (PMID 36709907)
- Chenodeoxycholic Acid inhibits the reaction [Ursodeoxycholic Acid binds to NR1H4 protein] (PMID 15935148)
- Chenodeoxycholic Acid promotes the reaction [NR1H4 protein binds to UGT1A3 promoter] (PMID 20189675)
- [Chenodeoxycholic Acid promotes the reaction [NR1H4 protein binds to UGT1A3 promoter]] which results in increased expression of UGT1A3 mRNA (PMID 20189675)
- cilnidipine inhibits the reaction [Chenodeoxycholic Acid results in increased activity of NR1H4 protein] (PMID 25257666)
- cyclopamine inhibits the reaction [Chenodeoxycholic Acid results in increased activity of NR1H4 protein] (PMID 25257666)
- [Cyclosporine co-treated with Glycochenodeoxycholic Acid co-treated with Deoxycholic Acid co-treated with Chenodeoxycholic Acid co-treated with Glycodeoxycholic Acid co-treated with Glycocholic Acid] results in decreased expression of NR1H4 mRNA (PMID 32152650)
- Daunorubicin inhibits the reaction [Chenodeoxycholic Acid results in increased activity of NR1H4 protein] (PMID 25257666)
- Decitabine inhibits the reaction [Chenodeoxycholic Acid results in increased activity of NR1H4 protein] (PMID 30818834)
- Deoxycholic Acid inhibits the reaction [Chenodeoxycholic Acid results in increased activity of NR1H4 protein] (PMID 25257666)
- Docosahexaenoic Acids inhibits the reaction [Chenodeoxycholic Acid results in increased activity of NR1H4 protein] (PMID 15307955)
- doramectin inhibits the reaction [Chenodeoxycholic Acid results in increased activity of NR1H4 protein] (PMID 25257666)
- Doxorubicin inhibits the reaction [Chenodeoxycholic Acid results in increased activity of NR1H4 protein] (PMID 25257666)
- emamectin inhibits the reaction [Chenodeoxycholic Acid results in increased activity of NR1H4 protein] (PMID 25257666)
- epigallocatechin gallate inhibits the reaction [Chenodeoxycholic Acid results in increased activity of NR1H4 protein] (PMID 22178739)
- epigallocatechin gallate inhibits the reaction [Chenodeoxycholic Acid results in increased expression of NR1H4 mRNA] (PMID 22178739)
- Epirubicin inhibits the reaction [Chenodeoxycholic Acid results in increased activity of NR1H4 protein] (PMID 25257666)
- Ethacridine inhibits the reaction [Chenodeoxycholic Acid results in increased activity of NR1H4 protein] (PMID 25257666)
- Felodipine inhibits the reaction [Chenodeoxycholic Acid results in increased activity of NR1H4 protein] (PMID 25257666)
- fluoxastrobin inhibits the reaction [Chenodeoxycholic Acid results in increased activity of NR1H4 protein] (PMID 30818834)
- [Glycochenodeoxycholic Acid co-treated with Deoxycholic Acid co-treated with Chenodeoxycholic Acid co-treated with Glycodeoxycholic Acid co-treated with Glycocholic Acid co-treated with Acetaminophen] results in decreased expression of NR1H4 mRNA (PMID 33819548)
- [Glycochenodeoxycholic Acid co-treated with Deoxycholic Acid co-treated with Chenodeoxycholic Acid co-treated with Glycodeoxycholic Acid co-treated with Glycocholic Acid co-treated with Tartrazine] results in decreased expression of NR1H4 mRNA (PMID 33819548)
- [Glycochenodeoxycholic Acid co-treated with Deoxycholic Acid co-treated with Chenodeoxycholic Acid co-treated with Glycodeoxycholic Acid co-treated with Glycocholic Acid co-treated with Triclosan] results in decreased expression of NR1H4 mRNA (PMID 33819548)
- GW 4064 inhibits the reaction [Chenodeoxycholic Acid results in increased activity of NR1H4 protein] (PMID 25257666)
- Isotretinoin inhibits the reaction [Chenodeoxycholic Acid results in increased activity of NR1H4 protein] (PMID 25257666)
- Ketoconazole inhibits the reaction [Chenodeoxycholic Acid results in increased activity of NR1H4 protein] (PMID 16819505)
- lacidipine inhibits the reaction [Chenodeoxycholic Acid results in increased activity of NR1H4 protein] (PMID 25257666)
- Lithocholic Acid inhibits the reaction [Chenodeoxycholic Acid results in increased activity of NR1H4 protein] (PMID 25257666)
- manidipine inhibits the reaction [Chenodeoxycholic Acid results in increased activity of NR1H4 protein] (PMID 25257666)
- Mitomycin inhibits the reaction [Chenodeoxycholic Acid results in increased activity of NR1H4 protein] (PMID 25257666)
- moxidectin inhibits the reaction [Chenodeoxycholic Acid results in increased activity of NR1H4 protein] (PMID 25257666)
- [nefazodone co-treated with Glycochenodeoxycholic Acid co-treated with Deoxycholic Acid co-treated with Chenodeoxycholic Acid co-treated with Glycodeoxycholic Acid co-treated with Glycocholic Acid] results in decreased expression of NR1H4 mRNA (PMID 32152650)
- Nicardipine inhibits the reaction [Chenodeoxycholic Acid results in increased activity of NR1H4 protein] (PMID 25257666)
- Nitrendipine inhibits the reaction [Chenodeoxycholic Acid results in increased activity of NR1H4 protein] (PMID 25257666)
- NR1H4 mutant form inhibits the reaction [Chenodeoxycholic Acid results in increased expression of SLC51A mRNA] (PMID 24703425)
- NR1H4 mutant form inhibits the reaction [Chenodeoxycholic Acid results in increased expression of SLC51B mRNA] (PMID 24703425)
- NR1H4 protein affects the reaction [Chenodeoxycholic Acid results in increased expression of SLC51A mRNA] (PMID 16423920)
- NR1H4 protein affects the reaction [Chenodeoxycholic Acid results in increased expression of SLC51B mRNA] (PMID 16423920)
- picoxystrobin inhibits the reaction [Chenodeoxycholic Acid results in increased activity of NR1H4 protein] (PMID 30818834)
- pirarubicin inhibits the reaction [Chenodeoxycholic Acid results in increased activity of NR1H4 protein] (PMID 25257666)
- Proflavine inhibits the reaction [Chenodeoxycholic Acid results in increased activity of NR1H4 protein] (PMID 30818834)
- Rotenone inhibits the reaction [Chenodeoxycholic Acid results in increased activity of NR1H4 protein] (PMID 30818834)
- selamectin inhibits the reaction [Chenodeoxycholic Acid results in increased activity of NR1H4 protein] (PMID 25257666)
- ST 1481 inhibits the reaction [Chenodeoxycholic Acid results in increased activity of NR1H4 protein] (PMID 30818834)
- tamibarotene inhibits the reaction [Chenodeoxycholic Acid results in increased activity of NR1H4 protein] (PMID 25257666)
- Topotecan inhibits the reaction [Chenodeoxycholic Acid results in increased activity of NR1H4 protein] (PMID 30818834)
- Tretinoin inhibits the reaction [Chenodeoxycholic Acid results in increased activity of NR1H4 protein] (PMID 25257666)
- trifloxystrobin inhibits the reaction [Chenodeoxycholic Acid results in increased activity of NR1H4 protein] (PMID 30818834)
- UGT1A3 protein affects the reaction [Chenodeoxycholic Acid affects the activity of NR1H4 protein] (PMID 17058234)
- Ursodeoxycholic Acid inhibits the reaction [Chenodeoxycholic Acid results in increased activity of NR1H4 protein] (PMID 25257666)
- [Atazanavir Sulfate co-treated with Glycochenodeoxycholic Acid co-treated with Deoxycholic Acid co-treated with Chenodeoxycholic Acid co-treated with Glycodeoxycholic Acid co-treated with Glycocholic Acid] results in decreased expression of NR1I2 mRNA (PMID 32152650)
- Chenodeoxycholic Acid analog binds to and results in increased activity of NR1I2 protein (PMID 17963371)
- Chenodeoxycholic Acid binds to and results in increased activity of NR1I2 protein (PMID 17963371)
- [Cyclosporine co-treated with Glycochenodeoxycholic Acid co-treated with Deoxycholic Acid co-treated with Chenodeoxycholic Acid co-treated with Glycodeoxycholic Acid co-treated with Glycocholic Acid] results in decreased expression of NR1I2 mRNA (PMID 32152650)
- [Glycochenodeoxycholic Acid co-treated with Deoxycholic Acid co-treated with Chenodeoxycholic Acid co-treated with Glycodeoxycholic Acid co-treated with Glycocholic Acid co-treated with Acetaminophen] results in decreased expression of NR1I2 mRNA (PMID 33819548)
- [Glycochenodeoxycholic Acid co-treated with Deoxycholic Acid co-treated with Chenodeoxycholic Acid co-treated with Glycodeoxycholic Acid co-treated with Glycocholic Acid co-treated with Tartrazine] results in decreased expression of NR1I2 mRNA (PMID 33819548)
- [Atazanavir Sulfate co-treated with Glycochenodeoxycholic Acid co-treated with Deoxycholic Acid co-treated with Chenodeoxycholic Acid co-treated with Glycodeoxycholic Acid co-treated with Glycocholic Acid] results in decreased expression of NR1I3 mRNA (PMID 32152650)
- [Cyclosporine co-treated with Glycochenodeoxycholic Acid co-treated with Deoxycholic Acid co-treated with Chenodeoxycholic Acid co-treated with Glycodeoxycholic Acid co-treated with Glycocholic Acid] results in decreased expression of NR1I3 mRNA (PMID 32152650)
- [Glycochenodeoxycholic Acid co-treated with Deoxycholic Acid co-treated with Chenodeoxycholic Acid co-treated with Glycodeoxycholic Acid co-treated with Glycocholic Acid co-treated with Acetaminophen] results in decreased expression of NR1I3 mRNA (PMID 33819548)
- [Glycochenodeoxycholic Acid co-treated with Deoxycholic Acid co-treated with Chenodeoxycholic Acid co-treated with Glycodeoxycholic Acid co-treated with Glycocholic Acid co-treated with Tartrazine] results in decreased expression of NR1I3 mRNA (PMID 33819548)
- [Glycochenodeoxycholic Acid co-treated with Deoxycholic Acid co-treated with Chenodeoxycholic Acid co-treated with Glycodeoxycholic Acid co-treated with Glycocholic Acid co-treated with Triclosan] results in decreased expression of NR1I3 mRNA (PMID 33819548)
- [nefazodone co-treated with Glycochenodeoxycholic Acid co-treated with Deoxycholic Acid co-treated with Chenodeoxycholic Acid co-treated with Glycodeoxycholic Acid co-treated with Glycocholic Acid] results in decreased expression of NR1I3 mRNA (PMID 32152650)
- [Triclosan co-treated with Glycochenodeoxycholic Acid co-treated with Deoxycholic Acid co-treated with Chenodeoxycholic Acid co-treated with Glycodeoxycholic Acid co-treated with Glycocholic Acid] results in increased expression of OAS1 mRNA (PMID 34589561)
- [Triclosan co-treated with Glycochenodeoxycholic Acid co-treated with Deoxycholic Acid co-treated with Chenodeoxycholic Acid co-treated with Glycodeoxycholic Acid co-treated with Glycocholic Acid] results in increased expression of OAS2 mRNA (PMID 34589561)
- [Triclosan co-treated with Glycochenodeoxycholic Acid co-treated with Deoxycholic Acid co-treated with Chenodeoxycholic Acid co-treated with Glycodeoxycholic Acid co-treated with Glycocholic Acid] results in increased expression of OASL mRNA (PMID 34589561)
- [6-hydroxy-5-((p- sulfophenyl)azo)-2-naphthalenesulfonic acid disodium salt co-treated with Glycochenodeoxycholic Acid co-treated with Deoxycholic Acid co-treated with Chenodeoxycholic Acid co-treated with Glycodeoxycholic Acid co-treated with Glycocholic Acid] results in increased expression of OLMALINC mRNA (PMID 34589561)
- [Glycochenodeoxycholic Acid co-treated with Deoxycholic Acid co-treated with Chenodeoxycholic Acid co-treated with Glycodeoxycholic Acid co-treated with Glycocholic Acid] results in decreased expression of OTC mRNA (PMID 34589561)
- [Tartrazine co-treated with Glycochenodeoxycholic Acid co-treated with Deoxycholic Acid co-treated with Chenodeoxycholic Acid co-treated with Glycodeoxycholic Acid co-treated with Glycocholic Acid] results in decreased expression of OTC mRNA (PMID 34589561)
- [Triclosan co-treated with Glycochenodeoxycholic Acid co-treated with Deoxycholic Acid co-treated with Chenodeoxycholic Acid co-treated with Glycodeoxycholic Acid co-treated with Glycocholic Acid] results in decreased expression of OTC mRNA (PMID 34589561)
- [Glycochenodeoxycholic Acid co-treated with Deoxycholic Acid co-treated with Chenodeoxycholic Acid co-treated with Glycodeoxycholic Acid co-treated with Glycocholic Acid] results in increased expression of PAGE4 mRNA (PMID 34589561)
- [Glycochenodeoxycholic Acid co-treated with Deoxycholic Acid co-treated with Chenodeoxycholic Acid co-treated with Glycodeoxycholic Acid co-treated with Glycocholic Acid co-treated with 6-hydroxy-5-((p- sulfophenyl)azo)-2-naphthalenesulfonic acid disodium salt] results in increased expression of PAH mRNA (PMID 33819548)
- [Glycochenodeoxycholic Acid co-treated with Deoxycholic Acid co-treated with Chenodeoxycholic Acid co-treated with Glycodeoxycholic Acid co-treated with Glycocholic Acid co-treated with Acetaminophen] results in decreased expression of PAH mRNA (PMID 33819548)
- [Glycochenodeoxycholic Acid co-treated with Deoxycholic Acid co-treated with Chenodeoxycholic Acid co-treated with Glycodeoxycholic Acid co-treated with Glycocholic Acid co-treated with Atazanavir Sulfate] results in decreased expression of PAH mRNA (PMID 33819548)
- [Glycochenodeoxycholic Acid co-treated with Deoxycholic Acid co-treated with Chenodeoxycholic Acid co-treated with Glycodeoxycholic Acid co-treated with Glycocholic Acid co-treated with Cyclosporine] results in decreased expression of PAH mRNA (PMID 33819548)
- [Glycochenodeoxycholic Acid co-treated with Deoxycholic Acid co-treated with Chenodeoxycholic Acid co-treated with Glycodeoxycholic Acid co-treated with Glycocholic Acid co-treated with nefazodone] results in decreased expression of PAH mRNA (PMID 33819548)
- [Glycochenodeoxycholic Acid co-treated with Deoxycholic Acid co-treated with Chenodeoxycholic Acid co-treated with Glycodeoxycholic Acid co-treated with Glycocholic Acid co-treated with Tartrazine] results in decreased expression of PAH mRNA (PMID 33819548)
- [Glycochenodeoxycholic Acid co-treated with Deoxycholic Acid co-treated with Chenodeoxycholic Acid co-treated with Glycodeoxycholic Acid co-treated with Glycocholic Acid] results in decreased expression of PAH mRNA (PMID 33819548)
- [Glycochenodeoxycholic Acid co-treated with Deoxycholic Acid co-treated with Chenodeoxycholic Acid co-treated with Glycodeoxycholic Acid co-treated with Glycocholic Acid] results in increased expression of PALMD mRNA (PMID 34589561)
- [Chenodeoxycholic Acid co-treated with ursodoxicoltaurine] results in increased cleavage of PARP1 protein (PMID 14976352)
- [Glycochenodeoxycholic Acid co-treated with Deoxycholic Acid co-treated with Chenodeoxycholic Acid co-treated with Glycodeoxycholic Acid co-treated with Glycocholic Acid] results in decreased expression of PCK1 mRNA (PMID 34589561)
- [Triclosan co-treated with Glycochenodeoxycholic Acid co-treated with Deoxycholic Acid co-treated with Chenodeoxycholic Acid co-treated with Glycodeoxycholic Acid co-treated with Glycocholic Acid] results in decreased expression of PCK1 mRNA (PMID 34589561)
- [Glycochenodeoxycholic Acid co-treated with Deoxycholic Acid co-treated with Chenodeoxycholic Acid co-treated with Glycodeoxycholic Acid co-treated with Glycocholic Acid] results in increased expression of PDE7B mRNA (PMID 34589561)
- [6-hydroxy-5-((p- sulfophenyl)azo)-2-naphthalenesulfonic acid disodium salt co-treated with Glycochenodeoxycholic Acid co-treated with Deoxycholic Acid co-treated with Chenodeoxycholic Acid co-treated with Glycodeoxycholic Acid co-treated with Glycocholic Acid] results in increased expression of PEG10 mRNA (PMID 34589561)
- [Glycochenodeoxycholic Acid co-treated with Deoxycholic Acid co-treated with Chenodeoxycholic Acid co-treated with Glycodeoxycholic Acid co-treated with Glycocholic Acid] results in increased expression of PEG10 mRNA (PMID 34589561)
- [Glycochenodeoxycholic Acid co-treated with Deoxycholic Acid co-treated with Chenodeoxycholic Acid co-treated with Glycodeoxycholic Acid co-treated with Glycocholic Acid] results in decreased expression of PGLYRP2 mRNA (PMID 34589561)
- [Triclosan co-treated with Glycochenodeoxycholic Acid co-treated with Deoxycholic Acid co-treated with Chenodeoxycholic Acid co-treated with Glycodeoxycholic Acid co-treated with Glycocholic Acid] results in decreased expression of PGLYRP2 mRNA (PMID 34589561)
- [Tartrazine co-treated with Glycochenodeoxycholic Acid co-treated with Deoxycholic Acid co-treated with Chenodeoxycholic Acid co-treated with Glycodeoxycholic Acid co-treated with Glycocholic Acid] results in increased expression of PI3 mRNA (PMID 34589561)
- [Glycochenodeoxycholic Acid co-treated with Deoxycholic Acid co-treated with Chenodeoxycholic Acid co-treated with Glycodeoxycholic Acid co-treated with Glycocholic Acid co-treated with 6-hydroxy-5-((p- sulfophenyl)azo)-2-naphthalenesulfonic acid disodium salt] results in increased expression of PIK3C2A mRNA (PMID 33819548)
- [Glycochenodeoxycholic Acid co-treated with Deoxycholic Acid co-treated with Chenodeoxycholic Acid co-treated with Glycodeoxycholic Acid co-treated with Glycocholic Acid co-treated with Acetaminophen] results in increased expression of PIK3C2A mRNA (PMID 33819548)
